LYPD2: pathway-derived functional interactions
Reactome functional interaction network. Organism: Homo sapiens.

LYPD2 is acted on by [catalysis] GPLD1.